Caption: Signal pathway implicated in disk intervertebral disk degeneration. Abbreviations: ADAMTS, A Disintegrin And Metalloproteinase with Thrombospondin Motifs; AF, annulus fibrosus; BDNF, brain-derived neurotrophic factor; BMP, bone morphogenetic protein; CGRP, calcitonin gene-related peptide; DRG, dorsal root ganglion; FGF-2, fibroblast growth factor-2; HIF, hypoxia-inducible factor; IGF, MAPK, mitogen-activated protein kinase; MMP, matrix metalloproteinase; NF-κβ, nuclear factor kappa β; NGF, nerve growth factor; NP, nucleus pulposus; PDGF, platelet-derived growth factor; PKC, protein kinase C; SP, substance P; TGF, transforming growth factor; TNF α, tumor necrosis factor-α.
Paper: Cell Signaling Pathways Related to Pain Receptors in the Degenerated Disk. Akihiko Hiyama, et al. Global Spine J. 2013 Jun;3(3):165-174. PMC3856443, Fig. 2
Pathway figure: Signal pathway implicated in disk intervertebral disk degeneration
